The Steroid 5alpha-reductase/Lamin B Receptor (LBR) Family (TC 9.B.115)
============================================================

Transporter Classification Database family. Class 9: Incompletely Characterized Transport Systems; subclass 9.B: Putative transport proteins.

The proteins of the DUF1295 Superfamily, present in bacteria and eukaryotes, appear to be of unknown function. However, several entries in NCBI are annotated as various enzymes. The most common annotation names several of these homologues as steroid 5α-reductases. These homologs are integral membrane proteins, most with 8 - 10 TMSs.

The lamin B receptor of fruit flies anchors the lamina and the heterochromatin to the inner nuclear membrane. It has the following properties in common with the vertebrate LBR. First, structural predictions indicate that the 741 amino acid dLBR protein possesses a highly charged N-terminal domain of 307 amino acids followed by eight (to ten) transmembrane segments in the C-terminal domain of the molecule. Second, the dLBR is an integral membrane protein of the inner nuclear membrane. Third, dLBR binds to the Drosophila B-type lamin Dm0. Fourth, the N-terminal domain is sufficient for in vitro binding to sperm chromatin and lamin Dm0. In contrast to the human LBR, dLBR does not possess sterol C14 reductase activity when it is expressed in the Saccharomyces cerevisiae erg24 mutant, which lacks sterol C14 reductase activity. Thus, during evolution, the enzymatic activity of this insect protein had been lost. Deletion gave rise to no obvious effect on the nuclear architecture or viability of treated cells and embryos, whereas the depletion of Drosophila lamin Dm0 in cultured cells and embryos caused morphological alterations of nuclei, nuclear fragility and the arrest of embryonic development. (Wagner et al. 2004). One such homolog is found under TC# 1.I.1.1.5 as part of the nuclear pore complex.